RUNX1T1: innate immunity interactions
Curated in InnateDB. Organism: Homo sapiens.

RUNX1T1 interacts with IL19 (physical association). pull down, epithelial cell, kidney cell line, PMID 16631120